Relations of Homo sapiens IFT57 in Comparative Toxicogenomics Database, through Pathway Commons
Gene-to-gene relations here were derived automatically, often by joining two papers through a shared chemical. They need not mean that one gene acts on the other.

IFT57 has its expression controlled by NOG [PMID 27188386].
IFT57 is affected by 17beta-hydroxy-5alpha-androstan-3-one [PMID 29581250]; 4,4'-sulfonyldiphenol [PMID 31601247]; CGP 52608 [PMID 28238834]; Copper [PMID 20971185]; N(alpha)-methyl-L-tryptophan [PMID 31054353]; Resveratrol [PMID 23557933]; all-trans-retinoic acid [PMID 21934132, 33167477]; arsenite(3-) [PMID 22959463]; bis(2-ethylhexyl) phthalate [PMID 31163220]; butanal [PMID 26079696]; carbamazepine [PMID 25979313]; cisplatin [PMID 27392435]; copper(II) sulfate [PMID 19549813]; cyclosporin A [PMID 27989131]; dicrotophos [PMID 28302478]; dorsomorphin [PMID 27188386]; doxorubicin [PMID 29803840]; entinostat [PMID 26272509, 27188386]; hydralazine [PMID 17183730]; hydrogen peroxide [PMID 18951874]; mercury dibromide [PMID 26272509, 27188386]; methylmercury chloride [PMID 28001369]; pentanal [PMID 26079696]; phenylmercury acetate [PMID 26272509, 27188386]; sunitinib [PMID 31533062].
IFT57 is affected by temozolomide [PMID 31758290]; theophylline [PMID 18951874]; trichostatin A [PMID 24935251, 28542535]; valproic acid [PMID 15901671, 17183730, 17292431, 23179753, 25979313, 26272509 and 2 more]; vorinostat [PMID 27188386]; zinc sulfate [PMID 16330358].
IFT57 is in a complex with RORA.